cis-3-hydroxyhexadec-7-enoyl-coa (cpd16622) in ModelSEED biochemistry

Formed in:
- H2O + trans,cis-hexadec-2,7-enoyl-coa <=> cis-3-hydroxyhexadec-7-enoyl-coa (rxn12272)
Consumed in:
- NAD + cis-3-hydroxyhexadec-7-enoyl-coa <=> NADH + cis-3-oxohexadec-7-enoyl-coa (rxn12273)